Data on one enzyme class from the literature (BRENDA)
Reaction: a meroterpenoid + 2-oxoglutarate + O2 = a spirolactone + succinate + CO2 + H2O

Matsuda, Y.; Awakawa, T.; Wakimoto, T.; Abe, I. Spiro-ring formation is catalyzed by a multifunctional dioxygenase in austinol biosynthesis (2013), J. Am. Chem. Soc., 135, 10962-10965 .
Organisms: Aspergillus nidulans, Aspergillus nidulans ATCC 38163
Substrates and products: berkeyleyone A + 2-oxoglutarate + O2 -> 5-hydroxyberkeyleyone A + succinate + CO2 + H2O [Aspergillus nidulans, Aspergillus nidulans ATCC 38163]; berkeyleyone A + 2-oxoglutarate + O2 -> preaustinoid A + succinate + CO2 + H2O [Aspergillus nidulans, Aspergillus nidulans ATCC 38163]; preaustinoid A + 2-oxoglutarate + O2 -> preaustinoid C + succinate + CO2 + H2O [Aspergillus nidulans, Aspergillus nidulans ATCC 38163]; preaustinoid A1 + 2-oxoglutarate + O2 -> preaustinoid A2 + succinate + CO2 + H2O [Aspergillus nidulans, Aspergillus nidulans ATCC 38163]; preaustinoid A2 + 2-oxoglutarate + O2 -> preaustinoid A3 + succinate + CO2 + H2O (spiro-ring formation) [Aspergillus nidulans, Aspergillus nidulans ATCC 38163]; preaustinoid C + 2-oxoglutarate + O2 -> austinoid C + succinate + CO2 + H2O [Aspergillus nidulans]
Metals and ions: Iron [Aspergillus nidulans]
Function: metabolism (AusE has a conserved 2-His-1-carboxylate iron-binding facial triad H130, D132, H214. In the mechanism for the oxidative spiro-ring formation, the initial binding of 2-oxoglutarate and O2 leads to oxidative decarboxylation of 2-oxoglutarate, generating the active Fe(IV)-oxo species, which hydroxylates the enone preaustinoid A2 at C5, forming the hydroxylated intermediate bound to an Fe(II) species. Elimination of the hydroxyl group followed by rearrangement of the carbon skeleton of the resulting carbocationic intermediate generates the spiro-lactone preaustinoid A3) [Aspergillus nidulans]; physiological function (AusE is involved in conversion of protoausteroid A into preaustinoid A3, a precursor of austinol. AusE iteratively catalyzes multistep oxidation reactions, including stereospecific spiro-lactone ring-forming reaction) [Aspergillus nidulans]

Enzyme: EC 1.14.20.B4: preaustinoid dioxygenase.
Class: Oxidoreductases > Acting on paired donors, with incorporation or reduction of molecular oxygen > With 2-oxoglutarate as one donor, and the other dehydrogenated
Synonyms: AusE, PrhA
Matsuda 2013, Protein: ausE (Q5AR34) [Aspergillus nidulans, Aspergillus nidulans ATCC 38163]
Matsuda 2013, Names used: AusE [Aspergillus nidulans]